Reaction: hydroxyacetone (MNXM1744) + an oxidized flavin (MNXM729100) + H2O (WATER) = acetone (MNXM398) + a reduced flavin (MNXM728238) + O2 (MNXM735438)
Not balanced or not checked.
Compounds:
- hydroxyacetone (MNXM1744; chebi:27957), C3H6O2, charge 0, SMILES CC(=O)CO
- an oxidized flavin (MNXM729100; chebi:60531), C12H8N4O2*, charge -1, SMILES [*]N1C2=CC(C)=C(C)C=C2N=C2C(=O)[N-]C(=O)N=C21
- H2O (WATER; mnx:WATER), H2O, charge 0, SMILES [H]O[H]
- acetone (MNXM398; chebi:15347), C3H6O, charge 0, SMILES CC(C)=O
- a reduced flavin (MNXM728238; chebi:62787), C12H11N4O2*, charge 0, SMILES [*]N1C2=CC(C)=C(C)C=C2NC2=C1NC(=O)NC2=O
- O2 (MNXM735438; chebi:15379), O2, charge 0, SMILES O=O

The same reaction in each source database:
- MetaCyc: acetone + a reduced [NADPH-hemoprotein reductase] + dioxygen => hydroxyacetone + an oxidized [NADPH-hemoprotein reductase] + H2O

Names: unspecific monooxygenase
EC numbers: 1.14.14.1 (unspecific monooxygenase)
Source identifiers: MetaCyc RXN-8630
MetaNetX MNXR122406
